Ccl24 (MGI:MGI:1928953)
Organism: Mus musculus
Type: Gene Ontology causal activity model

Annotated activities:
- Ccl24 has cytokine activity [PMID 11067944]
- Ccl24 acts causally upstream of or within positive regulation of eosinophil migration [PMID 15647285]
- Ccl24 acts causally upstream of or within chemotaxis [PMID 11067944]